CMTM5: innate immunity interactions
Curated in InnateDB. Organism: Homo sapiens.

- APOA1 interacts with CMTM5 (physical association). two hybrid, PMID 25416956